Reaction: reduced [NADPH--hemoprotein reductase] + (6aS,11aS)-2-dimethylallyl-3,6a,9-trihydroxypterocarpan + O2 = oxidized [NADPH--hemoprotein reductase] + glyceollin II + 2 H2O
Not balanced or not checked.
Compounds:
- reduced [NADPH--hemoprotein reductase] (MNXM1090405; rheaG:11964)
- (6aS,11aS)-2-dimethylallyl-3,6a,9-trihydroxypterocarpan (MNXM1510; chebi:50118), C20H20O5, charge 0, SMILES CC(C)=CCC1=CC2=C(C=C1O)OC[C@@]1(O)C3=C(C=C(O)C=C3)O[C@@H]21
- O2 (MNXM735438; chebi:15379), O2, charge 0, SMILES O=O
- oxidized [NADPH--hemoprotein reductase] (MNXM1090406; rheaG:11965)
- glyceollin II (MNXM737140; chebi:52127), C20H18O5, charge 0, SMILES CC1(C)C=CC2=CC3=C(C=C2O1)OC[C@@]1(O)C2=C(C=C(O)C=C2)O[C@@H]31
- H2O (WATER; mnx:WATER), H2O, charge 0, SMILES [H]O[H]

The same reaction in each source database:
- Rhea: (6aS,11aS)-2-dimethylallyl-3,6a,9-trihydroxypterocarpan + reduced [NADPH--hemoprotein reductase] + O2 = glyceollin II + oxidized [NADPH--hemoprotein reductase] + 2 H2O + H(+)

Names: glyceollin synthase
EC numbers: 1.14.14.135 (glyceollin synthase)
Source identifiers: Rhea 26047
MetaNetX MNXR166451
